Reaction: diphosphate + (+)-amorpha-4,11-diene = (2E,6E)-farnesyl diphosphate
Mass and charge balanced.
Compounds:
- diphosphate (MNXM11; chebi:33019), HO7P2, charge -3, SMILES [H]OP(=O)([O-])OP(=O)([O-])[O-]
- (+)-amorpha-4,11-diene (MNXM3912; chebi:52026), C15H24, charge 0, SMILES C=C(C)[C@@H]1CC[C@@H](C)[C@@H]2CCC(C)=C[C@@H]21
- (2E,6E)-farnesyl diphosphate (MNXM1363833; chebi:175763), C15H25O7P2, charge -3, SMILES CC(C)=CCC/C(C)=C/CC/C(C)=C/COP(=O)([O-])OP(=O)([O-])[O-]

The same reaction in each source database:
- KEGG: trans,trans-Farnesyl diphosphate <=> Amorpha-4,11-diene + Diphosphate
- MetaCyc: (2E,6E)-farnesyl diphosphate => (+)-amorpha-4,11-diene + diphosphate
- Rhea: (2E,6E)-farnesyl diphosphate = (+)-amorpha-4,11-diene + diphosphate
- ModelSEED: Farnesyldiphosphate = PPi + H+ + Amorpha-4,11-diene

Names: 2-trans,6-trans-farnesyl-diphosphate diphosphate-lyase (amorpha-4,11-diene-forming); (2E,6E)-farnesyl diphosphate diphosphate-lyase (amorpha-4,11-diene-forming); (amorpha-4,11-diene-forming); 2-trans,6-trans-farnesyl-diphosphate diphosphate-lyase; R07630; amorpha-4,11-diene synthase; amorphadiene synthase
EC numbers: 4.2.3.24 (amorpha-4,11-diene synthase)
Source identifiers: KEGG R07630, MetaCyc RXN-8046, Rhea 18325, ModelSEED rxn07446
MetaNetX MNXR111232
